Peonidin (cpd05631) in ModelSEED biochemistry

formula C16H11ClO6, charge -2, mass 298.0; SMILES COc1cc(-c2[o+]c3cc(O)cc([O-])c3cc2[O-])ccc1O.[Cl-]; InChIKey OGBSHLKSHNAPEW-UHFFFAOYSA-L

Synonyms: 3,5,7-Trihydroxy-2-(4-hydroxy-3-methoxyphenyl)-1-benzopyrylium chloride

KEGG C08726

Formed in:
- IdB 1027 <=> Peonidin (rxn28492)
Consumed in:
- Peonidin => Peonidin-3-glucoside (rxn28493)